TENASCIN signalling
Organism: Homo sapiens
Source: CellChatDB v2

Ligand -> receptor pairs (+ joins subunits):
1. TNC -> ITGA8+ITGB1 (ecm-receptor; KEGG: hsa04512)
2. TNR -> ITGA8+ITGB1 (ecm-receptor; KEGG: hsa04512)
3. TNN -> ITGA8+ITGB1 (ecm-receptor; KEGG: hsa04512)
4. TNXB -> ITGA8+ITGB1 (ecm-receptor; KEGG: hsa04512)
5. TNC -> ITGA9+ITGB1 (ecm-receptor; KEGG: hsa04512)
6. TNR -> ITGA9+ITGB1 (ecm-receptor; KEGG: hsa04512)
7. TNN -> ITGA9+ITGB1 (ecm-receptor; KEGG: hsa04512)
8. TNXB -> ITGA9+ITGB1 (ecm-receptor; KEGG: hsa04512)
9. TNC -> ITGAV+ITGB3 (ecm-receptor; KEGG: hsa04512)
10. TNR -> ITGAV+ITGB3 (ecm-receptor; KEGG: hsa04512)
11. TNN -> ITGAV+ITGB3 (ecm-receptor; KEGG: hsa04512)
12. TNXB -> ITGAV+ITGB3 (ecm-receptor; KEGG: hsa04512)
13. TNC -> ITGA2B+ITGB3 (ecm-receptor; KEGG: hsa04512)
14. TNR -> ITGA2B+ITGB3 (ecm-receptor; KEGG: hsa04512)
15. TNN -> ITGA2B+ITGB3 (ecm-receptor; KEGG: hsa04512)
16. TNXB -> ITGA2B+ITGB3 (ecm-receptor; KEGG: hsa04512)
17. TNC -> ITGAV+ITGB6 (ecm-receptor; KEGG: hsa04512)
18. TNR -> ITGAV+ITGB6 (ecm-receptor; KEGG: hsa04512)
19. TNN -> ITGAV+ITGB6 (ecm-receptor; KEGG: hsa04512)
20. TNXB -> ITGAV+ITGB6 (ecm-receptor; KEGG: hsa04512)
21. TNC -> SDC1 (ecm-receptor; KEGG: hsa04512)
22. TNR -> SDC1 (ecm-receptor; KEGG: hsa04512)
23. TNN -> SDC1 (ecm-receptor; KEGG: hsa04512)
24. TNXB -> SDC1 (ecm-receptor; KEGG: hsa04512)
25. TNC -> SDC4 (ecm-receptor; KEGG: hsa04512)
26. TNR -> SDC4 (ecm-receptor; KEGG: hsa04512)
27. TNN -> SDC4 (ecm-receptor; KEGG: hsa04512)
28. TNXB -> SDC4 (ecm-receptor; KEGG: hsa04512)

Ligand-side genes: TNC (Tenascin); TNN (Tenascin-N); TNR (Tenascin-R); TNXB (Tenascin-X)
Receptor genes: ITGA2B (Integrin alpha-IIb); ITGA8 (Integrin alpha-8); ITGA9 (Integrin alpha-9); ITGAV (Integrin alpha-V); ITGB1 (Integrin beta-1); ITGB3 (Integrin beta-3); ITGB6 (Integrin beta-6); SDC1 (Syndecan-1); SDC4 (Syndecan-4)